Organism: Homo sapiens
Type: enzyme
EC: 3.6.1.7
Location: Cytoplasmic
General function: Involved in acylphosphatase activity
Specific function: Its physiological role is not yet clear.
Domains: Acylphosphatase (PF00708)

## Reactions
An acylphosphate + Water = a carboxylate + Phosphate (experimental data)
reaction R00317 (experimental data)
reaction R01421 (experimental data)
reaction R01515 (experimental data)

## Pathways
Leigh Syndrome (SMP00196); Primary hyperoxaluria II, PH2 (SMP00558); Pyruvate Decarboxylase E1 Component Deficiency (PDHE1 Deficiency) (SMP00334); Pyruvate Dehydrogenase Complex Deficiency (SMP00212); Pyruvate kinase deficiency (SMP00559); Pyruvate metabolism (map00620); Pyruvate metabolism (map00620)

## Associated metabolites
Glyceric acid 1,3-biphosphate; 3-Phosphoglyceric acid; Acetic acid; Acetylphosphate; Tridecanoic acid; Myristic acid; Palmitic acid; Heptadecanoyl CoA; Stearic acid; Arachidonic acid; Arachidic acid; Heptadecanoic acid; Pentadecanoic acid; Phosphate; Benzoic acid; Water; Benzoyl phosphate

## Gene Ontology
Biological process: phosphate-containing compound metabolic process
Function: acylphosphatase activity; catalytic activity; hydrolase activity; hydrolase activity, acting on acid anhydrides; hydrolase activity, acting on acid anhydrides, in phosphorus-containing anhydrides
Molecular function: acylphosphatase activity

## References
PMID 14702039, PMID 15489334, PMID 12508121, PMID 3026468, PMID 7796909, PMID 16511269, PMID 19196981

Protein: Acylphosphatase-1 (gene ACYP1, UniProt P07311, HMDBP00553, locus 14q24.3); also called Acylphosphatase, erythrocyte isozyme, Acylphosphatase, organ-common type isozyme, Acylphosphate phosphohydrolase 1